Cofactor and Prosthetic Group Biosynthesis in Escherichia coli W (part 2 of 2)
Subsystem of iWFL_1372, a genome-scale metabolic model of Escherichia coli W. It holds 228 reactions and 190 genes.

113. O-Phospho-4-hydroxy-L-threonine:2-oxoglutarate aminotransferase (OHPBAT), EC 2.6.1.52
   L-Glutamate + 2-Oxo-3-hydroxy-4-phosphobutanoate <=> 2-Oxoglutarate + O-Phospho-4-hydroxy-L-threonine  (cytosol)
   Genes: serC [ECW_m1017]
   Rhea 16576, 16575; KEGG R05085; MetaNetX MNXR102169

114. 2-succinyl-5-enolpyruvyl-6-hydroxy-3-cyclohexene-1-carboxylate synthase (SEPHCHCS), EC 2.2.1.9
   2-Oxoglutarate + H+ + Isochorismate => 2-succinyl-5-enolpyruvyl-6-hydroxy-3-cyclohexene-1-carboxylate + CO2  (cytosol)
   Genes: menD [ECW_m2456]
   Rhea 25593, 25596; KEGG R08165; MetaNetX MNXR104329

115. 2-succinyl-6-hydroxy-2,4-cyclohexadiene 1-carboxylate synthase (SHCHCS3), EC 4.2.99.20
   2-succinyl-5-enolpyruvyl-6-hydroxy-3-cyclohexene-1-carboxylate => 2-Succinyl-6-hydroxy-2,4-cyclohexadiene-1-carboxylate + Pyruvate  (cytosol)
   Genes: yfbB [ECW_m2455]
   Rhea 25598, 25600; KEGG R08166; MetaNetX MNXR111742

116. O-succinylbenzoate-CoA synthase (SUCBZS), EC 4.2.1.113
   2-Succinyl-6-hydroxy-2,4-cyclohexadiene-1-carboxylate => H2O + O-Succinylbenzoate  (cytosol)
   Genes: menC [ECW_m2453]
   Rhea 10196, 10199; KEGG R04031; MetaNetX MNXR108605

117. O-succinylbenzoate-CoA ligase (SUCBZL), EC 6.2.1.26
   ATP + Coenzyme A + O-Succinylbenzoate => AMP + Diphosphate + O-Succinylbenzoyl-CoA  (cytosol)
   Genes: menE [ECW_m2452]
   Rhea 17012, 17011; KEGG R04030; MetaNetX MNXR104612

118. 1,4-dihydroxy-2-napthoyl-CoA synthase (DHNCOAS)
   H+ + O-Succinylbenzoyl-CoA => 1,4-dihydroxy-2-napthoyl-CoA + H2O  (cytosol)
   Genes: menB [ECW_m2454]
   MetaNetX MNXR97412

119. 1,4-dihydroxy-2-napthoyl-CoA thioesterase (DHNCOAT)
   1,4-dihydroxy-2-napthoyl-CoA + H2O => Coenzyme A + 1,4-Dihydroxy-2-naphthoate + H+  (cytosol)
   Genes: ybgC [ECW_m0791]
   MetaNetX MNXR97413

120. Naphthoate synthase (NPHS), EC 4.1.3.36
   O-Succinylbenzoyl-CoA => Coenzyme A + 1,4-Dihydroxy-2-naphthoate  (cytosol)
   Genes: yaiL [ECW_m0432]
   Rhea 15526, 15528; KEGG R04150; MetaNetX MNXR102012

121. 4-Hydroxy-L-threonine synthase (4HTHRS), EC 4.2.3.1
   H2O + O-Phospho-4-hydroxy-L-threonine => 4-Hydroxy-L-threonine + Phosphate  (cytosol)
   Genes: thrC [ECW_m0004]
   Rhea 30659, 30662; KEGG R05086; MetaNetX MNXR95024

122. 4-Hydroxy-L-threonine kinase (4HTHRK), EC 2.7.1
   4-Hydroxy-L-threonine + ATP => ADP + H+ + O-Phospho-4-hydroxy-L-threonine  (cytosol)
   Genes: thrB [ECW_m0003]
   Rhea 28788, 28790; MetaNetX MNXR95023

123. 4-amino-2-methyl-5-phosphomethylpyrimidine synthetase (AMPMS2)
   5-amino-1-(5-phospho-D-ribosyl)imidazole + H2O + Nicotinamide adenine dinucleotide => 4-Amino-2-methyl-5-phosphomethylpyrimidine + 2 Formate + 3 H+ + Nicotinamide adenine dinucleotide - reduced  (cytosol)
   Genes: thiC [ECW_m4352]
   MetaNetX MNXR142626

124. Phosphomethylpyrimidine kinase (PMPK), EC 2.7.4.7
   4-Amino-2-methyl-5-phosphomethylpyrimidine + ATP => 2-Methyl-4-amino-5-hydroxymethylpyrimidine diphosphate + ADP  (cytosol)
   Genes: thiD [ECW_m2304]
   MetaNetX MNXR143305

125. 2-Methyl-4-amino-5-hydroxymethylpyrimidine diphosphatase (2MAHMP)
   2-Methyl-4-amino-5-hydroxymethylpyrimidine diphosphate + H2O => 4-Amino-2-methyl-5-phosphomethylpyrimidine + H+ + Phosphate  (cytosol)
   Genes: cof [ECW_m0518] or nudJ [ECW_m1242]
   MetaNetX MNXR142616

126. Aspartate 1-decarboxylase (ASP1DC), EC 4.1.1.15, 4.1.1.11
   L-Aspartate + H+ => Beta-Alanine + CO2  (cytosol)
   Genes: panD [ECW_m0128]
   Rhea 19500, 19499; KEGG R00489; MetaNetX MNXR96077

127. Pantothenate synthase (PANTS), EC 6.3.2.1
   Beta-Alanine + ATP + (R)-Pantoate => AMP + H+ + (R)-Pantothenate + Diphosphate  (cytosol)
   Genes: panC [ECW_m0130]
   Rhea 10914, 10913; KEGG R02473; MetaNetX MNXR102345

128. Pantothenate kinase (PNTK), EC 2.7.1.33
   ATP + (R)-Pantothenate => D-4'-Phosphopantothenate + ADP + H+  (cytosol)
   Genes: coaA [ECW_m4332]
   Rhea 16376, 16375; KEGG R03018; MetaNetX MNXR103050

129. Phosphopantothenate-cysteine ligase (PPNCL2), EC 6.3.2.5
   D-4'-Phosphopantothenate + CTP + L-Cysteine => N-((R)-4-Phosphopantothenoyl)-L-cysteine + CMP + H+ + Diphosphate  (cytosol)
   Genes: dfp [ECW_m3915]
   Rhea 19399, 19400; KEGG R04231; MetaNetX MNXR103119

130. Phosphopantothenoylcysteine decarboxylase (PPCDC), EC 4.1.1.36
   N-((R)-4-Phosphopantothenoyl)-L-cysteine + H+ => CO2 + Pantetheine 4'-phosphate  (cytosol)
   Genes: dfp [ECW_m3915]
   Rhea 16793, 16796; KEGG R03269; MetaNetX MNXR103098

131. Pantetheine-phosphate adenylyltransferase (PTPATi), EC 2.7.7.3
   ATP + H+ + Pantetheine 4'-phosphate => Dephospho-CoA + Diphosphate  (cytosol)
   Genes: coaD [ECW_m3910]
   Rhea 19803, 19802; KEGG R03035; MetaNetX MNXR95892

132. Dephospho-CoA kinase (DPCOAK), EC 2.7.1.24
   ATP + Dephospho-CoA => ADP + Coenzyme A + H+  (cytosol)
   Genes: coaE [ECW_m0101]
   Rhea 18248, 18245; KEGG R00130; MetaNetX MNXR97762

133. Triphosphoribosyl-dephospho-CoA synthase (TPRDCOAS), EC 2.4.2.52
   ATP + Dephospho-CoA => 2'-(5''-triphosphoribosyl)-3'-dephospho-CoA + Adenine  (cytosol)
   Genes: citG [ECW_m0668]
   Rhea 15119, 15117; KEGG R09675; MetaNetX MNXR104920

134. L-aspartate oxidase (ASPO3)
   L-Aspartate + Ubiquinone-8 => H+ + Iminoaspartate + Ubiquinol-8  (cytosol)
   Genes: nadB [ECW_m2803]
   Rhea 28685, 28686; MetaNetX MNXR96091

135. Quinolinate synthase (QULNS), EC 2.5.1.72
   Dihydroxyacetone phosphate + Iminoaspartate => 2 H2O + Phosphate + Quinolinate  (cytosol)
   Genes: nadA [ECW_m0805]
   Rhea 25889, 25891; KEGG R04292; MetaNetX MNXR103400

136. Nicotinate-nucleotide diphosphorylase (carboxylating) (NNDPR), EC 2.4.2.19
   2 H+ + 5-Phospho-alpha-D-ribose 1-diphosphate + Quinolinate => CO2 + Nicotinate D-ribonucleotide + Diphosphate  (cytosol)
   Genes: nadC [ECW_m0106]
   Rhea 12735, 12733; KEGG R03348; MetaNetX MNXR101980

137. Nicotinate-nucleotide dimethylbenzimidazole phosphoribosyltransferase (NNDMBRT), EC 2.4.2.21
   5,6-Dimethylbenzimidazole + Nicotinate D-ribonucleotide => N1-(5-Phospho-alpha-D-ribosyl)-5,6-dimethylbenzimidazole + H+ + Nicotinate  (cytosol)
   Genes: cobT [ECW_m2163]
   Rhea 11196, 11197; KEGG R04148; MetaNetX MNXR101979

138. Alpha-ribazole 5-phosphate phosphatase (RZ5PP), EC 3.1.3.73
   N1-(5-Phospho-alpha-D-ribosyl)-5,6-dimethylbenzimidazole + H2O => Phosphate + N1-(alpha-D-ribosyl)-5,6-dimethylbenzimidazole  (cytosol)
   Genes: cobC [ECW_m0692]
   Rhea 24457, 24456; KEGG R04594; MetaNetX MNXR104116

139. Adenosylcobalamin 5'-phosphate synthase (ADOCBLS), EC 2.7.8.26
   Adenosine-GDP-cobinamide + N1-(alpha-D-ribosyl)-5,6-dimethylbenzimidazole => Adenosylcobalamin + GMP + H+  (cytosol)
   Genes: cobS [ECW_m2164]
   KEGG R05223; MetaNetX MNXR95469

140. Cob(I)alamin adenosyltransferase (CBLAT), EC 2.5.1.17
   ATP + Cob(I)alamin + H+ <=> Adenosylcobalamin + Inorganic triphosphate  (cytosol)
   Genes: btuR [ECW_m1361]
   KEGG R01492; MetaNetX MNXR96476

141. Cobinamide adenyltransferase (CBIAT), EC 2.5.1.17
   ATP + Cobinamide + H+ <=> Adenosyl cobinamide + Inorganic triphosphate  (cytosol)
   Genes: btuR [ECW_m1361]
   MetaNetX MNXR96465

142. Adenosyl cobinamide kinase (ADOCBIK), EC 2.7.1.156
   Adenosyl cobinamide + ATP => Adenosyl cobinamide phosphate + ADP + H+  (cytosol)
   Genes: cobU [ECW_m2165]
   KEGG R05221; MetaNetX MNXR95465

143. Adenosyl cobinamide phosphate guanyltransferase (ACBIPGT), EC 2.7.7.62
   Adenosyl cobinamide phosphate + GTP + H+ => Adenosine-GDP-cobinamide + Diphosphate  (cytosol)
   Genes: cobU [ECW_m2165]
   Rhea 22712, 22715; KEGG R05222; MetaNetX MNXR95216

144. Adenosylcobalamin phosphate synthase (ADOCBLPS)
   N1-(5-Phospho-alpha-D-ribosyl)-5,6-dimethylbenzimidazole + Adenosine-GDP-cobinamide => Adenosylcobalamin-phosphate + GMP + H+  (cytosol)
   Genes: yjeM [ECW_m4520]
   MetaNetX MNXR95468

145. Adenosylcobalamin phosphate phosphatase (ADOCBLPP)
   Adenosylcobalamin-phosphate [cytosol] + H2O [periplasm] => Adenosylcobalamin [cytosol] + Phosphate [periplasm]
   Genes: yggP [ECW_m3191]
   MetaNetX MNXR95467

146. Nicotinic acid mononucleotide pyrophosphorylase (NAMNPP), EC 6.3.4.21
   ATP + H2O + Nicotinate + 5-Phospho-alpha-D-ribose 1-diphosphate => ADP + Nicotinate D-ribonucleotide + Phosphate + Diphosphate  (cytosol)
   Genes: pncB [ECW_m1041]
   Rhea 36164, 36163; KEGG R01724; MetaNetX MNXR101909

147. L-aspartate oxidase (ASPO4)
   L-Aspartate + Menaquinone 8 => H+ + Iminoaspartate + Menaquinol 8  (cytosol)
   Genes: nadB [ECW_m2803]
   Rhea 29192, 29193; MetaNetX MNXR96092

148. L-aspartate oxidase (ASPO5), EC 1.5.99
   L-Aspartate + Fumarate => H+ + Iminoaspartate + Succinate  (cytosol)
   Genes: nadB [ECW_m2803]
   Rhea 30043, 30045; MetaNetX MNXR96093

149. L-aspartate oxidase (ASPO6), EC 1.4.3.16
   L-Aspartate + O2 => Hydrogen peroxide + H+ + Iminoaspartate  (cytosol)
   Genes: nadB [ECW_m2803]
   Rhea 25879, 25878; KEGG R00481; MetaNetX MNXR96094

150. Chorismate pyruvate lyase (CHRPL), EC 4.1.3.40
   Chorismate => 4-Hydroxybenzoate + Pyruvate  (cytosol)
   Genes: ubiC [ECW_m4405]
   Rhea 16508, 16505; KEGG R01302; MetaNetX MNXR96711

151. Cyclic pyranopterin monophosphate synthase (CPMPS), EC 4.1.99.18
   GTP + H2O => Cyclic pyranopterin monophosphate + Diphosphate  (cytosol)
   Genes: moaA [ECW_m0837] and moaC [ECW_m0839]
   MetaNetX MNXR142714

152. 3,4-Dihydroxy-2-butanone-4-phosphate synthase (DB4PS), EC 4.1.99.12
   D-Ribulose 5-phosphate => 3,4-dihydroxy-2-butanone 4-phosphate + Formate + H+  (cytosol)
   Genes: ribB [ECW_m3307]
   KEGG R07281; MetaNetX MNXR97178

153. Riboflavin synthase (RBFSa), EC 2.5.1.9, 2.5.1.78
   4-(1-D-Ribitylamino)-5-aminouracil + 3,4-dihydroxy-2-butanone 4-phosphate => 6,7-Dimethyl-8-(1-D-ribityl)lumazine + 2 H2O + Phosphate  (cytosol)
   Genes: ribC [ECW_m1829]
   KEGG R04457; MetaNetX MNXR97501

154. Riboflavin synthase (RBFSb), EC 2.5.1.9
   2 6,7-Dimethyl-8-(1-D-ribityl)lumazine => 4-(1-D-Ribitylamino)-5-aminouracil + Riboflavin  (cytosol)
   Genes: ribE [ECW_m0484]
   Rhea 20773, 20774; KEGG R00066; MetaNetX MNXR103430

155. Flavin reductase (FLVR), EC 1.5.1.41, 1.5.1.30
   H+ + Nicotinamide adenine dinucleotide phosphate - reduced + Riboflavin => Nicotinamide adenine dinucleotide phosphate + Reduced riboflavin  (cytosol)
   Genes: fre [ECW_m4144] or (cysI [ECW_m2971] and cysJ [ECW_m2972])
   Rhea 19378, 19379; KEGG R05707; MetaNetX MNXR99601

156. Flavin reductase (NAD) (FLVRx), EC 1.5.1.41, 1.5.1.36
   H+ + Nicotinamide adenine dinucleotide - reduced + Riboflavin => Nicotinamide adenine dinucleotide + Reduced riboflavin  (cytosol)
   Genes: fre [ECW_m4144]
   Rhea 31458, 31457; KEGG R09750; MetaNetX MNXR99602

157. Riboflavin kinase (RBFK), EC 2.7.1.26
   ATP + Riboflavin => ADP + FMN + H+  (cytosol)
   Genes: ribF [ECW_m0024]
   Rhea 14360, 14359; KEGG R00549; MetaNetX MNXR103429

158. FMN adenylyltransferase (FMNAT), EC 2.7.7.2
   ATP + FMN + H+ => Flavin adenine dinucleotide oxidized + Diphosphate  (cytosol)
   Genes: ribF [ECW_m0024]
   Rhea 17239, 17240; KEGG R00161; MetaNetX MNXR95501

159. FMN reductase (FMNRx), EC 1.5.1.41, 1.5.1.42, 1.5.1.36, 1.5.1.39, 1.5.1.-
   FMN + H+ + Nicotinamide adenine dinucleotide - reduced => Reduced FMN + Nicotinamide adenine dinucleotide  (cytosol)
   Genes: ssuE [ECW_m1047] or fre [ECW_m4144]
   Rhea 21620, 21622; KEGG R05705; MetaNetX MNXR99607

160. FMN reductase (FMNRx2), EC 1.5.1.38, 1.5.1.39, 1.5.1.-
   FMN + H+ + Nicotinamide adenine dinucleotide phosphate - reduced => Reduced FMN + Nicotinamide adenine dinucleotide phosphate  (cytosol)
   Genes: fre [ECW_m4144] or ssuE [ECW_m1047] or (cysI [ECW_m2971] and cysJ [ECW_m2972])
   Rhea 21625, 50759; KEGG R05706; MetaNetX MNXR99597

161. 2,3-dihydroxybenzoylserine hydrolase (DHBSH)
   2,3-dihydroxybenzoylserine + H2O => 2,3-Dihydroxybenzoate + L-Serine  (cytosol)
   MetaNetX MNXR97370

162. 2,3-dihydro-2,3-dihydroxybenzoate dehydrogenase (DHBD), EC 1.3.1.28
   2,3-Dihydro-2,3-dihydroxybenzoate + Nicotinamide adenine dinucleotide <=> 2,3-Dihydroxybenzoate + H+ + Nicotinamide adenine dinucleotide - reduced  (cytosol)
   Genes: entA [ECW_m0651]
   Rhea 23826, 23827; KEGG R01505; MetaNetX MNXR97368

163. 2,3-dihydroxybenzoate adenylate synthase (DHBS), EC 2.7.7.58
   2,3-Dihydroxybenzoate + ATP + H+ => (2,3-Dihydroxybenzoyl)adenylate + Diphosphate  (cytosol)
   Genes: entE [ECW_m0649]
   Rhea 20231, 20229; KEGG R01504; MetaNetX MNXR97369

164. Enterochelin synthase (ENTCS)
   3 (2,3-Dihydroxybenzoyl)adenylate + 3 L-seryl-AMP => 6 AMP + Enterochelin + 9 H+  (cytosol)
   Genes: entD [ECW_m0637]
   Rhea 28566, 28569; MetaNetX MNXR97933

165. (L-seryl)adenylate synthase (SERASr)
   ATP + H+ + L-Serine <=> Diphosphate + L-seryl-AMP  (cytosol)
   Genes: entF [ECW_m0641]
   Rhea 28571, 28573; MetaNetX MNXR104332

166. 1-Deoxy-D-xylulose kinase (DXYLK), EC 2.7.1
   ATP + 1-deoxy-D-xylulose => ADP + 1-deoxy-D-xylulose 5-phosphate + H+  (cytosol)
   Genes: xylB [ECW_m3838]
   Rhea 27991, 27990; MetaNetX MNXR97832

167. Erythrose 4-phosphate dehydrogenase (E4PD), EC 1.2.1.72
   D-Erythrose 4-phosphate + H2O + Nicotinamide adenine dinucleotide <=> 4-Phospho-D-erythronate + 2 H+ + Nicotinamide adenine dinucleotide - reduced  (cytosol)
   Genes: epd [ECW_m3182] or gapA [ECW_m1948]
   Rhea 12058, 12057; KEGG R01825; MetaNetX MNXR97842

168. Erythronate 4-phosphate (4per) dehydrogenase (PERD), EC 1.1.1.290
   4-Phospho-D-erythronate + Nicotinamide adenine dinucleotide <=> H+ + Nicotinamide adenine dinucleotide - reduced + 2-Oxo-3-hydroxy-4-phosphobutanoate  (cytosol)
   Genes: pdxB [ECW_m2509]
   Rhea 18831, 18830; KEGG R04210; MetaNetX MNXR102495

169. FAD reductase (FADRx_copy1), EC 1.5.1.37, 1.5.1.36, 1.5.1.45
   Flavin adenine dinucleotide oxidized + H+ + Nicotinamide adenine dinucleotide - reduced => Flavin adenine dinucleotide reduced + Nicotinamide adenine dinucleotide  (cytosol)
   Genes: fre [ECW_m4144]
   Rhea 30150, 30149; KEGG R09748; MetaNetX MNXR99215

170. FAD reductase (FADRx2), EC 1.5.1.45, 1.5.1.30
   Flavin adenine dinucleotide oxidized + H+ + Nicotinamide adenine dinucleotide phosphate - reduced => Flavin adenine dinucleotide reduced + Nicotinamide adenine dinucleotide phosphate  (cytosol)
   Genes: cysI [ECW_m2971] and cysJ [ECW_m2972]
   Rhea 30154, 30151; KEGG R09520; MetaNetX MNXR99216

171. GDP diphosphokinase (GDPDPK), EC 2.7.6.5
   ATP + GDP => AMP + H+ + Guanosine 3',5'-bis(diphosphate)  (cytosol)
   Genes: relA [ECW_m2993] or spoT [ECW_m3926]
   Rhea 28098, 28101; MetaNetX MNXR100088

172. Guanosine-3',5'-bis(diphosphate) 3'-diphosphatase (PPGPPDP), EC 3.1.7.2
   H2O + Guanosine 3',5'-bis(diphosphate) => GDP + Diphosphate  (cytosol)
   Genes: spoT [ECW_m3926]
   Rhea 14254, 14255; KEGG R00336; MetaNetX MNXR103109

173. Glutathione hydralase (periplasmic) (GTHRDHpp), EC 3.4.19.13
   Reduced glutathione + H2O => Cys Gly + L-Glutamate  (periplasm)
   Genes: ggt [ECW_m3706]
   Rhea 28809, 28808; KEGG R00494; MetaNetX MNXR100136

174. GTP cyclohydrolase I (GTPCI), EC 3.5.4.16
   GTP + H2O => 2-Amino-4-hydroxy-6-(erythro-1,2,3-trihydroxypropyl)dihydropteridine triphosphate + Formate + H+  (cytosol)
   Genes: folE [ECW_m2354]
   Rhea 17476, 17473; KEGG R00424; MetaNetX MNXR100453

175. 6-carboxy-5,6,7,8-tetrahydropterin synthase (CPH4S), EC 4.1.2.50
   2-Amino-4-hydroxy-6-(erythro-1,2,3-trihydroxypropyl)dihydropteridine triphosphate + H2O => Acetaldehyde + 6-carboxy-5,6,7,8-tetrahydropterin + H+ + Inorganic triphosphate  (cytosol)
   Genes: sscR [ECW_m2973]
   Rhea 27969, 27968; KEGG R09959; MetaNetX MNXR95095

176. 7-deaza-7-carboxyguanine synthase (CDGS), EC 4.3.99.3
   6-carboxy-5,6,7,8-tetrahydropterin + H+ => 7-deaza-7-carboxyguanine + Ammonium  (cytosol)
   Rhea 27974, 27976; KEGG R10002; MetaNetX MNXR96522

177. 7-cyano-7-carbaguanine synthase (CCGS), EC 6.3.4.20
   ATP + 7-deaza-7-carboxyguanine + Ammonium => ADP + H2O + H+ + Phosphate + 7-cyano-7-carbaguanine  (cytosol)
   Genes: queC [ECW_m0516]
   Rhea 27985, 27984; KEGG R09978; MetaNetX MNXR96492

178. 7-cyano-7-deazaguanine reductase (CDGR), EC 1.7.1.13
   3 H+ + 2 Nicotinamide adenine dinucleotide phosphate - reduced + 7-cyano-7-carbaguanine => 2 Nicotinamide adenine dinucleotide phosphate + 7-aminomethyl-7-deazaguanine  (cytosol)
   Genes: queF [ECW_m3004]
   Rhea 13410, 13411; KEGG R07605; MetaNetX MNXR96521

179. Dihydroneopterin triphosphate 2'-epimerase (DHPTPE), EC 5.1.99.
   2-Amino-4-hydroxy-6-(erythro-1,2,3-trihydroxypropyl)dihydropteridine triphosphate <=> Dihydromonapterin-triphosphate  (cytosol)
   Genes: folX [ECW_m2492]
   MetaNetX MNXR142300

180. Dihydroneopterin triphosphate pyrophosphatase (DNTPPA), EC 3.6.1.67
   2-Amino-4-hydroxy-6-(erythro-1,2,3-trihydroxypropyl)dihydropteridine triphosphate + H2O => Dihydroneopterin monophosphate + H+ + Diphosphate  (cytosol)
   Genes: mutT [ECW_m0098] or nudB [ECW_m2041]
   Rhea 25302, 25305; KEGG R04638; MetaNetX MNXR97680

181. Dihydroneopterin monophosphate dephosphorylase (DNMPPA), EC 3.6.1.-
   Dihydroneopterin monophosphate + H2O => Dihydroneopterin + Phosphate  (cytosol)
   Rhea 25308, 25309; KEGG R04621; MetaNetX MNXR126238

182. Dihydroneopterin aldolase reversible (DHNPA2r), EC 4.1.2.25
   Dihydroneopterin <=> 6-hydroxymethyl dihydropterin + Glycolaldehyde  (cytosol)
   Genes: folB [ECW_m3325]
   Rhea 10541, 10540; KEGG R03504; MetaNetX MNXR125603

183. 6-hydroxymethyl-dihydropterin pyrophosphokinase (HPPK2), EC 2.7.6.3
   6-hydroxymethyl dihydropterin + ATP => 6-hydroxymethyl-dihydropterin pyrophosphate + AMP + H+  (cytosol)
   Genes: folK [ECW_m0139]
   Rhea 11413, 11412; KEGG R03503; MetaNetX MNXR100694

184. Dihydroneopterin epimerase (DHNPTE)
   Dihydroneopterin <=> Dihydromonapterin  (cytosol)
   Genes: folB [ECW_m3325]
   MetaNetX MNXR138236

185. Dihydromonapterin reductase (DHMPTR)
   Dihydromonapterin + H+ + Nicotinamide adenine dinucleotide phosphate - reduced => Nicotinamide adenine dinucleotide phosphate + Tetrahydromonapterin  (cytosol)
   Genes: folM [ECW_m1771]
   MetaNetX MNXR97405

186. GTP cyclohydrolase II (25drapp) (GTPCII2), EC 3.5.4.25
   GTP + 3 H2O => 2,5-Diamino-6-(ribosylamino)-4-(3H)-pyrimidinone 5'-phosphate + Formate + 2 H+ + Diphosphate  (cytosol)
   Genes: ribA [ECW_m1371]
   Rhea 23707, 23705; KEGG R00425; MetaNetX MNXR100455

187. Diaminohydroxyphosphoribosylaminopryrimidine deaminase (25drapp) (DHPPDA2), EC 3.5.4.26
   2,5-Diamino-6-(ribosylamino)-4-(3H)-pyrimidinone 5'-phosphate + H2O + H+ => 5-Amino-6-(5'-phosphoribosylamino)uracil + Ammonium  (cytosol)
   Genes: ribD [ECW_m0483]
   Rhea 21871, 21869; KEGG R03459; MetaNetX MNXR97435

188. 5-amino-6-(5-phosphoribosylamino)uracil reductase (APRAUR), EC 1.1.1.193
   5-Amino-6-(5'-phosphoribosylamino)uracil + H+ + Nicotinamide adenine dinucleotide phosphate - reduced => 5-Amino-6-(5'-phosphoribitylamino)uracil + Nicotinamide adenine dinucleotide phosphate  (cytosol)
   Genes: ribD [ECW_m0483]
   Rhea 17848, 17846; KEGG R03458; MetaNetX MNXR95898

189. Pyrimidine phosphatase (PMDPHT), EC 3.1.3.104, 3.1.3.-
   5-Amino-6-(5'-phosphoribitylamino)uracil + H2O => 4-(1-D-Ribitylamino)-5-aminouracil + Phosphate  (cytosol)
   Rhea 25197, 25200; KEGG R07280; MetaNetX MNXR96145

190. GTP diphosphokinase (GTPDPK), EC 2.7.6.5
   ATP + GTP => AMP + Guanosine 3'-diphosphate 5'-triphosphate + H+  (cytosol)
   Genes: relA [ECW_m2993]
   Rhea 22091, 22089; KEGG R00429; MetaNetX MNXR100457

191. Guanosine 3'-diphosphate 5'-triphosphate 3'-diphosphatase (GDPTPDP), EC 3.1.7.2
   Guanosine 3'-diphosphate 5'-triphosphate + H2O => GTP + Diphosphate  (cytosol)
   Genes: spoT [ECW_m3926]
   Rhea 33058, 33057; MetaNetX MNXR100094

192. Guanosine-5'-triphosphate,3'-diphosphate diphosphatase (GTPDPDP), EC 3.6.1.40, 3.6.1.11
   Guanosine 3'-diphosphate 5'-triphosphate + H2O => H+ + Phosphate + Guanosine 3',5'-bis(diphosphate)  (cytosol)
   Genes: gpp [ECW_m4077]
   Rhea 13074, 13073; KEGG R03409; MetaNetX MNXR100099

193. Hydroxyethylthiazole kinase (HETZK), EC 2.7.1.50
   4-Methyl-5-(2-hydroxyethyl)-thiazole + ATP => 4-Methyl-5-(2-phosphoethyl)-thiazole + ADP + H+  (cytosol)
   Genes: thiM [ECW_m2305]
   Rhea 24213, 24215; KEGG R04448; MetaNetX MNXR100611

194. Isochorismate synthase (ICHORS_copy1), EC 5.4.4.2
   Chorismate <=> Isochorismate  (cytosol)
   Genes: menF [ECW_m2457]
   Rhea 18986, 18985; KEGG R01717; MetaNetX MNXR100784

195. Isochorismatase (ICHORT), EC 3.3.2.1
   H2O + Isochorismate => 2,3-Dihydro-2,3-dihydroxybenzoate + Pyruvate  (cytosol)
   Genes: entB [ECW_m0650]
   Rhea 11112, 11115; KEGG R03037; MetaNetX MNXR100785

196. Isochorismate synthase (ICHORS_copy2), EC 5.4.4.2
   Chorismate => Isochorismate  (cytosol)
   Genes: entC [ECW_m0648]
   Rhea 18986, 18985; KEGG R01717; MetaNetX MNXR100784

197. Hydroxymethylpyrimidine kinase (ATP) (HMPK1), EC 2.7.1.49
   4-Amino-5-hydroxymethyl-2-methylpyrimidine + ATP => 4-Amino-2-methyl-5-phosphomethylpyrimidine + ADP + H+  (cytosol)
   Genes: thiD [ECW_m2304] or pdxK [ECW_m2647]
   MetaNetX MNXR143164

198. Lipoate-ATP adenylate transferase (LIPATPT), EC 6.3.1.20, 2.7.7.63
   ATP + Lipoate => Lipoyl-AMP + Diphosphate  (cytosol)
   Genes: lplA [ECW_m4748]
   Rhea 12914, 12915; KEGG R07770; MetaNetX MNXR101081

199. Lipoyl-adenylate protein ligase (LIPAMPL)
   Lipoyl-AMP => AMP + Lipoate (protein bound)  (cytosol)
   Genes: lplA [ECW_m4748]
   MetaNetX MNXR101080

200. Lipoyl(octanoyl) transferase (LIPOCT)
   H+ + Octanoyl-ACP (n-C8:0ACP) => Acyl carrier protein + Octanoate (protein bound)  (cytosol)
   Genes: lipB [ECW_m0684]
   MetaNetX MNXR101089

201. 3-methyl-2-oxobutanoate hydroxymethyltransferase (MOHMT), EC 2.1.2.11
   3-Methyl-2-oxobutanoate + H2O + 5,10-Methylenetetrahydrofolate => 2-Dehydropantoate + 5,6,7,8-Tetrahydrofolate  (cytosol)
   Genes: panB [ECW_m0131]
   Rhea 11824, 11827; KEGG R01226; MetaNetX MNXR101702

202. 2-dehydropantoate 2-reductase (DPR), EC 1.1.1.169
   2-Dehydropantoate + H+ + Nicotinamide adenine dinucleotide phosphate - reduced => Nicotinamide adenine dinucleotide phosphate + (R)-Pantoate  (cytosol)
   Genes: panE [ECW_m0494] or ilvC [ECW_m4073]
   Rhea 16233, 16234; KEGG R02472; MetaNetX MNXR97779

203. NAD diphosphatase (NADDP), EC 3.6.1.22, 3.6.1.9
   H2O + Nicotinamide adenine dinucleotide => AMP + 2 H+ + NMN  (cytosol)
   Genes: nudC [ECW_m4355] or ligA [ECW_m2640]
   Rhea 11802, 11800; KEGG R00103; MetaNetX MNXR101861

204. Nicotinamide-nucleotide adenylyltransferase (NMNAT), EC 2.7.7.18, 2.7.7.1
   ATP + H+ + NMN => Nicotinamide adenine dinucleotide + Diphosphate  (cytosol)
   Genes: nadR [ECW_m4752] or nadD [ECW_m0693]
   Rhea 21361, 21362; KEGG R00137; MetaNetX MNXR95841

205. Nicotinamide-nucleotide amidase (NMNDA), EC 3.5.1.42
   H2O + NMN => Ammonium + Nicotinate D-ribonucleotide  (cytosol)
   Rhea 12402, 12400; KEGG R02322; MetaNetX MNXR101969

206. NMN nucleosidase (NMNN), EC 3.2.2.14
   H2O + NMN => H+ + Nicotinamide + Alpha-D-Ribose 5-phosphate  (cytosol)
   MetaNetX MNXR101971

207. Nicotinamidase (NNAM), EC 3.5.1.19
   H2O + Nicotinamide => Nicotinate + Ammonium  (cytosol)
   Genes: pncA [ECW_m1937]
   Rhea 14545, 14547; KEGG R01268; MetaNetX MNXR101977

208. NAD kinase (NADK), EC 2.7.1.23
   ATP + Nicotinamide adenine dinucleotide => ADP + H+ + Nicotinamide adenine dinucleotide phosphate  (cytosol)
   Genes: nadK [ECW_m2842]
   Rhea 18631, 18632; KEGG R00104; MetaNetX MNXR101882

209. NAD nucleosidase (NADN), EC 3.5.1.-, 3.2.2.5, 3.2.2.6
   H2O + Nicotinamide adenine dinucleotide => ADPribose + H+ + Nicotinamide  (cytosol)
   Rhea 16304, 16302; KEGG R00102; MetaNetX MNXR101888

210. NADP phosphatase (NADPPPS), EC 3.1.3.2, 3.1.3.-, 3.1.3.1
   H2O + Nicotinamide adenine dinucleotide phosphate => Nicotinamide adenine dinucleotide + Phosphate  (cytosol)
   Rhea 28050, 28052; KEGG R00118; MetaNetX MNXR101798

211. NAD synthase (nh3) (NADS1), EC 6.3.5.1, 6.3.1.5
   ATP + Deamino-NAD+ + Ammonium => AMP + H+ + Nicotinamide adenine dinucleotide + Diphosphate  (cytosol)
   Genes: nadE [ECW_m1909]
   Rhea 21188, 21190; KEGG R00189; MetaNetX MNXR101897

212. Octanoate non-lipoylated apo domain ligase (OCTNLL)
   ATP + H+ + Octanoate (n-C8:0) => AMP + Octanoate (protein bound) + Diphosphate  (cytosol)
   Genes: lplA [ECW_m4748]
   MetaNetX MNXR102155

213. Malonyl-CoA methyltransferase (MALCOAMT)
   S-Adenosyl-L-methionine + Malonyl CoA => S-Adenosyl-L-homocysteine + Malonyl-CoA methyl ester  (cytosol)
   Genes: bioC [ECW_m0832]
   Rhea 34900, 34899; MetaNetX MNXR101337

214. 3-Oxo-glutaryl-[ACP] methyl ester synthase (OGMEACPS)
   H+ + Malonyl-[acyl-carrier protein] + Malonyl-CoA methyl ester => CO2 + Coenzyme A + 3-Oxo-glutaryl-[acyl-carrier protein] methyl ester  (cytosol)
   Genes: fabH [ECW_m1199]
   MetaNetX MNXR102161

215. 3-Oxo-glutaryl-[ACP] methyl ester reductase (OGMEACPR)
   H+ + Nicotinamide adenine dinucleotide phosphate - reduced + 3-Oxo-glutaryl-[acyl-carrier protein] methyl ester => 3-Hydroxyglutaryl-[acyl-carrier protein] methyl ester + Nicotinamide adenine dinucleotide phosphate  (cytosol)
   Genes: fabG [ECW_m1201]
   MetaNetX MNXR102160

216. 3-Oxo-glutaryl-[ACP] methyl ester dehydratase (OGMEACPD), EC 4.2.1.59
   3-Hydroxyglutaryl-[acyl-carrier protein] methyl ester => Enoylglutaryl-[acyl-carrier protein] methyl ester + H2O  (cytosol)
   Genes: fabZ [ECW_m0176]
   KEGG R10117; MetaNetX MNXR102159

217. Enoylglutaryl-[ACP] methyl ester reductase (EGMEACPR), EC 1.3.1.10
   Enoylglutaryl-[acyl-carrier protein] methyl ester + H+ + Nicotinamide adenine dinucleotide phosphate - reduced => Glutaryl-[acyl-carrier protein] methyl ester + Nicotinamide adenine dinucleotide phosphate  (cytosol)
   Genes: fabI [ECW_m1384]
   KEGG R10118; MetaNetX MNXR97906

218. 3-Oxo-pimeloyl-[ACP] methyl ester synthase (OPMEACPS)
   Glutaryl-[acyl-carrier protein] methyl ester + H+ + Malonyl-[acyl-carrier protein] => Acyl carrier protein + CO2 + 3-Oxo-pimeloyl-[acyl-carrier protein] methyl ester  (cytosol)
   Genes: fabB [ECW_m2512]
   MetaNetX MNXR102208

219. 3-Oxo-pimeloyl-[ACP] methyl ester reductase (OPMEACPR)
   H+ + Nicotinamide adenine dinucleotide phosphate - reduced + 3-Oxo-pimeloyl-[acyl-carrier protein] methyl ester => 3-Hydroxypimeloyl-[acyl-carrier protein] methyl ester + Nicotinamide adenine dinucleotide phosphate  (cytosol)
   Genes: fabG [ECW_m1201]
   MetaNetX MNXR102207

220. 3-Oxo-pimeloyl-[ACP] methyl ester dehydratase (OPMEACPD), EC 4.2.1.59
   3-Hydroxypimeloyl-[acyl-carrier protein] methyl ester => Enoylpimeloyl-[acyl-carrier protein] methyl ester + H2O  (cytosol)
   Genes: fabZ [ECW_m0176]
   KEGG R10121; MetaNetX MNXR102206

221. Enoylpimeloyl-[ACP] methyl ester reductase (EPMEACPR), EC 1.3.1.10
   Enoylpimeloyl-[acyl-carrier protein] methyl ester + H+ + Nicotinamide adenine dinucleotide phosphate - reduced => Nicotinamide adenine dinucleotide phosphate + Pimeloyl-[acyl-carrier protein] methyl ester  (cytosol)
   Genes: fabI [ECW_m1384]
   KEGG R10122; MetaNetX MNXR97945

222. Pimeloyl-[ACP] methyl ester esterase (PMEACPE), EC 3.1.1.85
   H2O + Pimeloyl-[acyl-carrier protein] methyl ester => Methanol + Pimeloyl-[acyl-carrier protein]  (cytosol)
   Genes: bioH [ECW_m3670]
   KEGG R09725; MetaNetX MNXR103041

223. Thiamine kinase (TMK), EC 2.7.1.89
   ATP + Thiamin => ADP + H+ + Thiamin monophosphate  (cytosol)
   Genes: thiK [ECW_m1214]
   MetaNetX MNXR138875

224. Tyrosine lyase (TYRL), EC 4.1.99.19
   S-Adenosyl-L-methionine + Nicotinamide adenine dinucleotide phosphate - reduced + L-Tyrosine => P-Cresol + 5'-Deoxyadenosine + Dehydroglycine + H+ + L-Methionine + Nicotinamide adenine dinucleotide phosphate  (cytosol)
   Genes: thiG [ECW_m4348]
   Rhea 26361, 26363; MetaNetX MNXR104993

225. Ribosylnicotinamide kinase (RNMK), EC 2.7.1.22
   ATP + N Ribosylnicotinamide => ADP + H+ + NMN  (cytosol)
   Genes: aes [ECW_m0548]
   Rhea 14018, 14017; KEGG R02324; MetaNetX MNXR104069

226. Biotin sulfoxide reductase (BSORx)
   D-biotin d-sulfoxide + H+ + Nicotinamide adenine dinucleotide - reduced => Biotin + H2O + Nicotinamide adenine dinucleotide  (cytosol)
   Genes: moaC [ECW_m0839]
   Rhea 30534, 30532; MetaNetX MNXR96325

227. Biotin sulfoxide reductase (BSORy), EC 1.-.-.-
   D-biotin d-sulfoxide + H+ + Nicotinamide adenine dinucleotide phosphate - reduced => Biotin + H2O + Nicotinamide adenine dinucleotide phosphate  (cytosol)
   Genes: moaC [ECW_m0839]
   Rhea 30538, 30537; KEGG R10127; MetaNetX MNXR96326

228. Nmn hydrolysis (NMNR), EC 3.1.3.5, 3.1.3.-
   H2O + NMN => Phosphate + N Ribosylnicotinamide  (extracellular space)
   Genes: cysI [ECW_m2971]
   Rhea 30816, 30818; KEGG R02323; MetaNetX MNXR101970